Caption: Glycogenolysis and glycolysis pathways to lactate. The reaction in the box denotes glycogenolysis that is followed by glycolysis pathway in which G6-P is degraded to lactate. (S 4.1) means “see Section 4.1”. TCA cycle: tricarboxylic acid cycle. ATP synthesized by degradation of pyruvate is not drawn, because the present review only deals with anaerobic contraction. For further details see the text.
Paper: Regulation of phosphorylase kinase by low concentrations of Ca ions upon muscle contraction: the connection between metabolism and muscle contraction and the connection between muscle physiology and Ca-dependent signal transduction. Eijiro OZAWA. Proc Jpn Acad Ser B Phys Biol Sci. 2011 Oct 11;87(8):486-508. PMC3309122, F1
Pathway figure: Regulation of phosphorylase kinase by low concentrations of Ca ions upon muscle contraction: the connection between metabolism and muscle contraction and the connection between muscle physiology and Ca-dependent signal transduction
